Tyrosine-protein kinase Fyn (FYN, UniProt P06241)

Organism: Homo sapiens
Cofactors: Manganese
EC: 2.7.10.2

Function:
Implicated in the control of cell growth. Plays a role in the regulation of intracellular calcium levels, with isoform 2 showing the greater ability to mobilize cytoplasmic calcium in comparison to isoform 1. Required in brain development and mature brain function with important roles in the regulation of axon growth, axon guidance, and neurite extension. Blocks axon outgrowth and attraction induced by NTN1 by phosphorylating its receptor DDC

Reactions it takes part in:
High affinity immunoglobulin epsilon receptor + Tyrosine-protein kinase Lyn => Tyrosine-protein kinase BTK + Tyrosine-protein kinase Fyn
Tyrosine-protein kinase Fyn => GRB2-associated-binding protein 2